glra4b (ZFIN:ZDB-GENE-020402-2)
GO-CAM causal activity model. Organism: Danio rerio.

Annotated activities:
- glra4b has extracellularly glycine-gated ion channel activity [direct assay: PMID 30323738]